IL-1 Signaling (SBML model, repository sybila/biodivine-boolean-models) (part 2 of 4)

Publication: PMID 21968890

The pro-inflammatory cytokines interleukin 1 (IL-1) and 6 (IL-6) are crucially involved in the regulation of a multitude of physiological processes, in particular coordinating the immune response upon bacterial infection and tissue injury. Both interleukins induce complex signalling cascades and trigger the production of mitogenic, pro-proliferative, anti-apoptotic, chemotactic, and pro-angiogenic factors thereby affecting the delicate balance between regenerationvs. invasive growth, tumourigenesis and metastasis. Moreover, several links to insulin resistance have been found within their associated signalling networks. Focusing on this from a systems biology perspective, we introduce comprehensive large-scale network models of IL-1 and IL-6 signalling which are based on a logical modelling approach and reflect the current biological knowledge. Theoretical network analysis enabled us to uncover general topological features and to make testable predictions on the stimulus-response behaviour of the networks. In this context, non-intuitive network-wide species dependencies as well as structures of regulatory feedback and feed-forward mechanisms could be characterised. By integrating high-throughput phosphoproteomic data from primary human hepatocytes we optimised the model structures to obtain models with high prediction accuracy for hepatocytes. Our model-based data analysis, for instance, suggested model modifications regarding (i) Akt contribution to IL-1-stimulated p38 MAPK activation and (ii) insignificant p38 MAPK activation in response to IL-6. In light of the presented results and in conjunction with the detailed model documentations, both models hold great potential for theoretical studies and practical applications.

- ccl2: symbol S_35; in cytosol; initial 0; levels 0-1. Chemokine (C-C motif) ligand 2 [Homo sapiens(human)] UniProt ID: P13500
- ap1: symbol S_36; in cytosol; initial 0; levels 0-1. UniProt ID: P05412
- hnf4a: symbol S_37; in cytosol; initial 0; levels 0-1. Hepatocyte nuclear factor
- pi3k: symbol S_38; in cytosol; initial 0; levels 0-1. Phosphatidylinositol-4,5-bisphosphate 3-kinase, catalytic subunit alpha [Homo sapiens(human)]
- upa: symbol S_39; in cytosol; initial 0; levels 0-1. Plasminogen activator, urokinase receptor [Homo sapiens (human)]
- irak4: symbol S_40; in cytosol; initial 0; levels 0-1. Interleukin-1 receptor-associated kinase 4 [Homo sapiens(
- elk1: symbol S_42; in cytosol; initial 0; levels 0-1. ELK1, member of ETS oncogene family [Homo sapiens (human)]
- a20: symbol S_44; in cytosol; initial 0; levels 0-1. AN1-type zinc finger protein 5 UniProt ID: O76080 alternative names:
- ikkaa: symbol S_45; in cytosol; initial 0; levels 0-1. Noncanonical homodimeric IKKa complex [1].
- dum_irak1_or_2_traf6_ub: symbol S_46; in cytosol; initial 0; levels 0-1. Dummy Species [1].
- dum_mek3_or_4_or_6_nuc_p38: symbol S_47; in cytosol; initial 0; levels 0-1. Dummy Species [1].
- mek7: symbol S_48; in cytosol; initial 0; levels 0-1. Mitogen-activated protein kinase kinase 7 [Homo sapiens (human)]
- tdum_il1ra_ilr12: symbol S_49; in cytosol; initial 0; levels 0-1. Timescale dummy species [1].
- ikba_diss: symbol S_50; in cytosol; initial 0; levels 0-1. Incomplete IKBA phosphorylation and subsequent inhibitor dissociation without degradation [1].
- irak1c: symbol S_52; in cytosol; initial 0; levels 0-1. Alternative splice pattern of IRAK1. Found predominant form of IRAK1 expressed in the brain, inducible in monocytes and dendritic cells, kinase-dead, dominant-negative protein, cannot be phosphorylated by IRAK4 due to a lack of IRAK4 phosphorylation site [1]. Interleukin-1
- tdum_cyt_p38_tak1_tab: symbol S_53; in cytosol; initial 0; levels 0-1. Timescale dummy species [1].
- ros: symbol S_54; in cytosol; initial 0; levels 0-1. Reactive oxygen species, such as enzymatic intermediates. Click here for more examples.
- jnk: symbol S_55; in cytosol; initial 0; levels 0-1. Mitogen-activated protein kinase 8 [Homo sapiens (human)]
- pro_il1b: symbol S_56; in cytosol; initial 0; levels 0-1. Inactive cytoplasmic IL-1 beta precursor Interleukin 1, beta [Homo sapiens (human)]
- tollip: symbol S_57; in cytosol; initial 0; levels 0-1. Toll interacting protein [Homo sapiens (human)]
- mek4: symbol S_58; in cytosol; initial 0; levels 0-1. Mitogen-activated protein kinase kinase 4 [Homo sapiens (human)]
- il1r2: symbol S_59; in cytosol; initial 0; levels 0-1. Interleukin 1 receptor, type II [Homo sapiens (human)]
- dum_cebp_pro_il1b: symbol S_60; in cytosol; initial 0; levels 0-1. Dummy Species [1].
- tdum_tpl2_degr_tp2: symbol S_62; in cytosol; initial 0; levels 0-1. Timescale dummy species [1].
- dum_il1_r2: symbol S_63; in cytosol; initial 0; levels 0-1. Dummy Species [1].
- hgf: symbol S_64; in cytosol; initial 0; levels 0-1. Hepatocyte growth factor (hepapoietin A; scatter factor) [Homo sapiens (human)]
- hsp27_ps: symbol S_65; in cytosol; initial 0; levels 0-1. Heat Shock Protein 27 Serine-phosphorylated oliomeric phosphoprotein [1] UniProt ID: P04792
- cebpb: symbol S_66; in cytosol; initial 0; levels 0-1. UniProt ID: P17676 Recommended
- mkp1: symbol S_67; in cytosol; initial 0; levels 0-1. Dual specificity phosphatase 1 [Homo sapiens (human)]
- sap1: symbol S_68; in cytosol; initial 0; levels 0-1. ELK4, ETS-domain protein (SRF accessory protein 1) [Homo sapiens (human)]
- il1r1: symbol S_69; in cytosol; initial 0; levels 0-1. Interleukin 1 receptor, type I [Homo sapiens
- mek1: symbol S_70; in cytosol; initial 0; levels 0-1. Mitogen-activated protein kinase kinase 1 [Homo sapiens(human)]
- erk12: symbol S_71; in cytosol; initial 0; levels 0-1. For this model, erk 1 is not differentiated from erk2. This node therefore represents either erk 1 or erk 2 [1]. Mitogen-activated protein kinase 3
- tdum_mkp1_p38_jnk_erk12: symbol S_72; in cytosol; initial 0; levels 0-1. Dummy Species [1].
- nfkb: symbol S_73; in cytosol; initial 0; levels 0-1. Referring to p65(RelA):p50 heterodimers in this context [1]. Nuclear factor
- mek6: symbol S_74; in cytosol; initial 0; levels 0-1. Mitogen-activated protein kinase kinase 6 [Homo sapiens(human)]
- il1rc: symbol S_77; in cytosol; initial 0; levels 0-1. Heterotrimeric Il-1R signalling complex with cytoplasmic TIR domains [1]. Composed of: Il-1 (alpha or beta) Il-1 a U
- irak1_ub: symbol S_78; in cytosol; initial 0; levels 0-1. Ubiquitinated IRAK1 [1]. Interleukin-1 receptor-
- dum_ikkab_nemo_akt_or_ck2_p65: symbol S_79; in cytosol; initial 0; levels 0-1. Dummy Species [1].
- pellino: symbol S_80; in cytosol; initial 0; levels 0-1. 3 established mammalian homologues [1]. Pellino E3 ubiquitin protein ligase 1 [Homo sapiens (human)]
- cyt_p38: symbol S_81; in cytosol; initial 0; levels 0-1. Cytosolic p38-mitogen activated protein kinase (MAPK) Recommended name: Mitogen-acti
- ksrp: symbol S_82; in cytosol; initial 0; levels 0-1. KH-type splicing regulatory
- dum_cebp_il1ra: symbol S_83; in cytosol; initial 0; levels 0-1. Dummy Species [1].
- traf6: symbol S_84; in cytosol; initial 0; levels 0-1. TNF receptor-associated factor 6, E3 ubiquitin protein ligase [Homo sapiens (human)]